Reaction: resolvin E1 (MNXM740392) = (7E,9E,11Z,14Z,18R,16E)-(5S,6S)-5,6-epoxyicosa-15-hydroxy-7,9,11,14,18-pentaenoate (MNXM819446) + H2O (WATER)
Mass and charge balanced.
Compounds:
- resolvin E1 (MNXM740392; chebi:91000), C20H29O5, charge -1, SMILES CC[C@@H](O)/C=C/C=C\C[C@@H](O)/C=C/C=C/C=C\[C@@H](O)CCCC(=O)[O-]
- (7E,9E,11Z,14Z,18R,16E)-(5S,6S)-5,6-epoxyicosa-15-hydroxy-7,9,11,14,18-pentaenoate (MNXM819446; metacycM:CPD-22264), C20H27O4, charge -1, SMILES CC[C@@H](O)/C=C/C=C\C/C=C\C=C\C=C\[C@@H]1O[C@@H]1CCCC(=O)[O-]
- H2O (WATER; mnx:WATER), H2O, charge 0, SMILES [H]O[H]

The same reaction in each source database:
- MetaCyc: (7E,9E,11Z,14Z,18R,16E)-(5S,6S)-5,6-epoxyicosa-15-hydroxy-7,9,11,14,18-pentaenoate + H2O => resolvin E1

Names: leukotriene-A4 hydrolase
EC numbers: 3.3.2.6 (leukotriene-A4 hydrolase)
Source identifiers: MetaCyc RXN66-496
MetaNetX MNXR123765
